SLC12A3 (Homo sapiens): relations recorded in Comparative Toxicogenomics Database

SLC12A3 is affected by Aflatoxin B2 alpha [PMID 30157460]; Arsenic [PMID 25304211]; aflatoxin B1 [PMID 30157460]; aristolochic acid A [PMID 33212167]; benzo[e]pyrene [PMID 30157460]; bisphenol A [PMID 31601247]; fulvestrant [PMID 31601247]; hydralazine [PMID 17183730]; methapyrilene [PMID 30157460]; sodium arsenite [PMID 29301061]; succimer [PMID 26378955]; sulforaphane [PMID 31838189]; urethane [PMID 28818685]; valproic acid [PMID 17183730, 29154799]; zidovudine [PMID 24292225].